Curated chemical-gene interactions, Comparative Toxicogenomics Database
Organism: Homo sapiens

Effects on cell and tissue processes:
- the compound results in decreased cellular metabolic process, in Epithelium, Cell Line, Tumor (PMID 28960945)

Compound: 4-dodecyl-N-(1,3,4-thiadiazol-2-yl)benzenesulfonamide (MeSH C550093)
